microRNA: hsa-miR-146b-3p
Species: Homo sapiens
Database: miRTarBase
Content: experimentally tested microRNA to target interactions; genes are those of the organism named

Repressed targets with strong evidence (6):
- MAT2A (methionine adenosyltransferase 2A): qRT-PCR, Western blot; PMID 26418898
- MAP3K10 (mitogen-activated protein kinase kinase kinase 10): Microarray, qRT-PCR, Western blotting (site AGGGAUACUCAGGGACAGGGCA); PMID 33995647
- NPAS4 (neuronal PAS domain protein 4): Luciferase reporter assay; PMID 25771167
- PER1 (period circadian regulator 1): Luciferase reporter assay; PMID 25771167
- IRAK1 (interleukin 1 receptor associated kinase 1): Luciferase reporter assay; PMID 25771167
- BRMS1 (BRMS1 transcriptional repressor and anoikis regulator): Luciferase reporter assay, Western blotting; PMID 34096224

Weak evidence from ELISA, Immunoblot, Microarray, qRT-PCR, PMID 21266476 (1):
PDGFB

Weak evidence from HITS-CLIP, PMID 19536157 (10):
APOL6, CAMKV, CTC1, FAM107A, LINC02897, NDUFV3, PTGS1, RARS2, SZT2, TRIM67

Weak evidence from HITS-CLIP, PMID 23313552 (5):
CBX2, REL, CPS1, CPEB4, GDPD5

Weak evidence from HITS-CLIP, PMID 23824327 (7):
LRATD2, BIVM, OLFML2A, ZNF551, ZNF285, DAB2, GK5

Weak evidence from HITS-CLIP, PMID 24906430 (1):
ZNF703

Weak evidence from HITS-CLIP, PMID 27418678 (1):
NXPE3

Weak evidence from HITS-CLIP, PMID 28735896 (1):
ATG2A

Weak evidence from PAR-CLIP, PMID 20371350 (5):
LRRC58, LSM4, ATXN1, MTFR1L, RAB8A

Weak evidence from PAR-CLIP, PMID 21572407 (4):
- MARCHF9 (membrane associated ring-CH-type finger 9)
- RIMOC1 (RAB7A interacting MON1-CCZ1 complex subunit 1)
- KIF3B (kinesin family member 3B)
- LIMD1 (LIM domain containing 1)

Weak evidence from PAR-CLIP, PMID 22012620 (1):
KY

Weak evidence from PAR-CLIP, PMID 23446348 (5):
ANKRD33B, MAP3K20, POLR3G, XKR7, ZNF354B

Weak evidence from PAR-CLIP, PMID 23592263 (5):
- BLCAP (BLCAP apoptosis inducing factor)
- KCTD21 (potassium channel tetramerization domain containing 21)
- KLHDC8B (kelch domain containing 8B)
- NUFIP2 (nuclear FMR1 interacting protein 2)
- TSC22D2 (TSC22 domain family member 2)

Weak evidence from PAR-CLIP, PMID 26701625 (3):
COX6C, GANAB, CDK16

Weak evidence from PAR-CLIP, PMID 27292025 (3):
- PHLPP2 (PH domain and leucine rich repeat protein phosphatase 2)
- SLC12A7 (solute carrier family 12 member 7)
- TPM3 (tropomyosin 3)
